Caption: SAC localizes to the cytoplasm and nucleus when it is over-expressed in cells. SAC is activated by PKA, which is elevated in cancer cells. The activated SAC induces apoptosis by activation of Fas/FasL death receptor pathway and inhibition of NF-κB cell survival pathway.
Paper: Apoptosis and Tumor Resistance Conferred by Par-4. Yanming Zhao, et al. Cancer Biol Ther. ;7(12):1867-1874. PMC2683365, F3
Pathway figure: Apoptosis and Tumor Resistance Conferred by Par-4
